Pathway figure: MAPK signaling pathway
Paper: A transcriptome study on Macrobrachium nipponense hepatopancreas experimentally challenged with white spot syndrome virus (WSSV). Caiyuan Zhao, et al. PLoS One. 2018;13(7):e0200222. PMC6034857, F11
Automatic matches of the figure's words to Homo sapiens gene names (unchecked): MPI, GRB2, RAF1, SRF, MOS, FLNA, JUN, ATF2, TNF, TRAF2, FAS, DAXX, CD14, TAB2, EGF, ECSIT

Caption: Red boxes indicate significantly increased expression. Green boxes indicate significantly decreased expression. Yellow boxes indicate both significantly increased and decreased expression. Blue boxes indicate unchanged expression.
